A lipid-related gene of Rattus norvegicus (LIPID MAPS Proteome Database).

GO function: sphingolipid transporter activity (IEA)
GO process: B cell homeostasis (IEA); bone development (IEA); lymph node development (IEA); lymphocyte migration (IEA); regulation of eye pigmentation (IEA); regulation of humoral immune response (IEA); sphingolipid metabolic process (IEA); sphingosine-1-phosphate signaling pathway (IEA); T cell homeostasis (IEA); transmembrane transport (IEA)
GO component: integral component of membrane (IEA)
Domains: Major facilitator superfamily; Major facilitator superfamily domain

Together, these records describe Spns2, spinster homolog 2 (Rattus norvegicus).